Organism: Mus musculus
Source: PhosphoSitePlus regulatory sites

Modified sites with a known effect (2):
- T24 phosphorylation: KQPPPPQtPHAPSPA | function: molecular association, regulation; intracellular localization | protein binding: EGLN3 (induced) | note: plays a role in degradation of endogenous EGLN3 (PHD3). | PMID 17003045
- S29 phosphorylation: PQTPHAPsPAAPPAA | function: molecular association, regulation; intracellular localization | protein binding: EGLN3 (induced) | note: plays a role in degradation of endogenous EGLN3 (PHD3). | PMID 17003045

Protein: Siah2 (siah E3 ubiquitin protein ligase 2)
Protein type: EC 6.3.2.-; EC 6.3.2.19; Ligase; Transcription, coactivator/corepressor; UBIQUITIN LIGASE; Ubiquitin conjugating system; Ubiquitin ligase
UniProt: Q06986
